Pathway: lipoprotein biosynthesis (diacylglyceryl transfer)
Organism: Ureaplasma parvum serovar 3 (strain ATCC 700970)

Class: Protein modification

Member: Phosphatidylglycerol--prolipoprotein diacylglyceryl transferase, gene lgt (UU075), UniProt Q9PR70, EC 2.5.1.145
  L-cysteinyl-[prolipoprotein] + a 1,2-diacyl-sn-glycero-3-phospho-(1'-sn-glycerol) = an S-1,2-diacyl-sn-glyceryl-L-cysteinyl-[prolipoprotein] + sn-glycerol 1-phosphate + H(+) [RHEA:56712]
  Location: Cell membrane; Multi-pass membrane protein
  Function: Catalyzes the transfer of the diacylglyceryl group from phosphatidylglycerol to the sulfhydryl group of the N-terminal cysteine of a prolipoprotein, the first step in the formation of mature lipoproteins.
  Evidence for the pathway: by sequence model
